NAD(+) biosynthesis in Clostridium botulinum (strain Eklund 17B / Type B)

Class: Cofactor biosynthesis

Sub-pathway: deamido-NAD(+) from nicotinate D-ribonucleotide
Step 1 of 1: Probable nicotinate-nucleotide adenylyltransferase, gene nadD (CLL_A0583), UniProt B2TKI3, EC 2.7.7.18
  nicotinate beta-D-ribonucleotide + ATP + H(+) = deamido-NAD(+) + diphosphate [RHEA:22860]
  Function: Catalyzes the reversible adenylation of nicotinate mononucleotide (NaMN) to nicotinic acid adenine dinucleotide (NaAD).
  Evidence for the pathway: by sequence model
